Ubiquinone biosynthesis in Pectobacterium carotovorum subsp. carotovorum (strain PC1)

Class: Cofactor biosynthesis

Member: 4-hydroxybenzoate octaprenyltransferase, gene ubiA (PC1_0511), UniProt C6DKC9, EC 2.5.1.39
  all-trans-octaprenyl diphosphate + 4-hydroxybenzoate = 4-hydroxy-3-(all-trans-octaprenyl)benzoate + diphosphate [RHEA:27782]
  Cofactors: Mg(2+)
  Location: Cell inner membrane; Multi-pass membrane protein
  Evidence for the pathway: by sequence model
Member: Chorismate pyruvate-lyase, gene ubiC (PC1_0510), UniProt C6DKC8, EC 4.1.3.40
  chorismate = 4-hydroxybenzoate + pyruvate [RHEA:16505]
  Location: Cytoplasm
  Function: Removes the pyruvyl group from chorismate, with concomitant aromatization of the ring, to provide 4-hydroxybenzoate (4HB) for the ubiquinone pathway.
  Evidence for the pathway: by sequence model
Member: Ubiquinone/menaquinone biosynthesis C-methyltransferase UbiE, gene ubiE (PC1_4056), UniProt C6DI77, EC 2.1.1.163, 2.1.1.201
  a 2-demethylmenaquinol + S-adenosyl-L-methionine = a menaquinol + S-adenosyl-L-homocysteine + H(+) [RHEA:42640]
  a 2-methoxy-6-(all-trans-polyprenyl)benzene-1,4-diol + S-adenosyl-L-methionine = a 5-methoxy-2-methyl-3-(all-trans-polyprenyl)benzene-1,4-diol + S-adenosyl-L-homocysteine + H(+) [RHEA:28286]
  Evidence for the pathway: by sequence model
Member: Ubiquinone biosynthesis O-methyltransferase, gene ubiG (PC1_1104), UniProt C6DBN5, EC 2.1.1.222, 2.1.1.64
  a 3-demethylubiquinol + S-adenosyl-L-methionine = a ubiquinol + S-adenosyl-L-homocysteine + H(+) [RHEA:44380]
  a 3-(all-trans-polyprenyl)benzene-1,2-diol + S-adenosyl-L-methionine = a 2-methoxy-6-(all-trans-polyprenyl)phenol + S-adenosyl-L-homocysteine + H(+) [RHEA:31411]
  Evidence for the pathway: by sequence model
Regulator: Probable protein kinase UbiB, gene ubiB (PC1_4054), UniProt C6DI75, EC 2.7.-.-
  Location: Cell inner membrane; Multi-pass membrane protein
  Function: Is probably a protein kinase regulator of UbiI activity which is involved in aerobic coenzyme Q (ubiquinone) biosynthesis.
